Igbp1 (MGI:MGI:1346500)
GO-CAM causal activity model. Organism: Mus musculus.

Annotated activities:
- Igbp1 acts causally upstream of or within negative regulation of apoptotic signaling pathway [mutant phenotype: PMID 15499020]